ADP-L-glycero-beta-D-manno-heptose biosynthesis in Vibrio cholerae serotype O1 (strain ATCC 39315 / El Tor Inaba N16961)

Class: Nucleotide-sugar biosynthesis

Sub-pathway: ADP-L-glycero-beta-D-manno-heptose from D-glycero-beta-D-manno-heptose 7-phosphate
Step 2 of 4: D-glycero-beta-D-manno-heptose-1,7-bisphosphate 7-phosphatase, gene gmhB (VC_0908), UniProt Q9KTJ4, EC 3.1.3.82
  D-glycero-beta-D-manno-heptose 1,7-bisphosphate + H2O = D-glycero-beta-D-manno-heptose 1-phosphate + phosphate [RHEA:28518] PMID:25848029
  Cofactors: Mg(2+), Zn(2+)
  Location: Cytoplasm
Step 4 of 4: ADP-L-glycero-D-manno-heptose-6-epimerase, gene hldD (VC_0240), UniProt Q06963, EC 5.1.3.20
  ADP-D-glycero-beta-D-manno-heptose = ADP-L-glycero-beta-D-manno-heptose [RHEA:17577]
  Cofactors: NADP(+)
  Function: Catalyzes the interconversion between ADP-D-glycero-beta-D-manno-heptose and ADP-L-glycero-beta-D-manno-heptose via an epimerization at carbon 6 of the heptose.
  Evidence for the pathway: by sequence model
